Text mining of the figure suggests these Homo sapiens genes: ERF, WAS, CMTS

Caption: Establishment, maintenance and erasing of 5mC DNA methylation [13]. (1) Canonical RNA-directed DNA methylation (RdDM) pathway: Sawadee homeodomain homolog 1 (SHH1) and Pol IV generate single-stranded RNA (ssRNA), which is converted into double-stranded RNA (dsRNA) by RNA-dependent RNA polymerase 2 (RDR2), and then cleaved into 24 nt siRNA by the endonuclease Dicer-like protein 3 (DCL3). The mature 24 nt siRNA, methylated by Hua enhancer 1 (HEN1), is loaded onto the effector protein Argonaute (AGO) 4/6, pairs with scaffold RNA produced by the Pol V and Defective in RNA-directed DNA methylation 1-RNA-directed DNA Methylation 1-Defective in meristem silencing 3-suppressor of Variegation Homologous (DRD1-RDM1-DMS3-SUVH) protein complex, and recruits domain rearranged methylase 2 (DRM2) for de novo methylation. (2) Maintenance of DNA methylation: The maintenance of DNA methylation in plant follows the semiconservative replication principle, where pre-existing methylation modifications in the parental strand lead to new methylation modifications at corresponding symmetric (CG and CHG) sites in the daughter strand, while maintenance of the asymmetric (CHH) sites does not rely on semireserved replication, but follows a de novo methylation pathway. (3) Erasure of DNA methylation: DNA demethylation includes two mechanisms: active demethylation and passive demethylation. Active demethylation is catalyzed by specific reactions of DNA glycosylases and lyases, with repressor of silencing1 (ROS1), demeter (DME), demeter-like (DML)2, and DML3 responsible for DNA demethylation in different tissues [15]. Passive demethylation refers to the loss of methylation modifications on the daughter strand due to insufficient activity of DNA methyltransferases during DNA semiconservative replication, which inhibits the maintenance of symmetric site methylation. MET1: methyltransferase 1; CMT: chromethylase; MDH: mitochondrial malate dehydrogenase; TE: Ketoacyl-ACP thioesterase; SHMT: Serine hydroxymethyltransferase; DFR: dihydroflavonol 4-reductase; PAL: phenylalanine ammonia lyase; C4H: cinnamate 4-hydroxylase; 4CL: 4-coumarate: CoA ligase
Paper: New insights into controlling horticultural crop quality deterioration caused by cold stress: epigenetic modification. Xiaodong Fu, et al. Hortic Res. 2026 Mar;13(3). PMC12981330, F1
Pathway figure: Establishment, maintenance and erasing of 5mC DNA methylation [13]
